Curated chemical-gene interactions, Comparative Toxicogenomics Database
Organism: organism not stated

The compound binds to protein:
- PPARA, PPARG (PMID 18274627)

The compound results in increased activity of protein:
- ABCC3 (PMID 22683417)

Interactions in context:
- raloxifene-4'-beta-glucuronide inhibits the reaction [the compound results in increased activity of ABCC3 protein] (PMID 22683417)
- raloxifene-6-beta-glucuronide inhibits the reaction [the compound results in increased activity of ABCC3 protein] (PMID 22683417)
- Raloxifene Hydrochloride inhibits the reaction [the compound results in increased activity of ABCC3 protein] (PMID 22683417)
- CYP2C19 protein results in increased metabolism of the compound (PMID 21449597)
- the compound affects the reaction [CYP2C9 protein polymorphism results in decreased methylation of Naproxen] (PMID 16815961)
- the compound analog affects the reaction [CYP2C9 protein polymorphism results in decreased methylation of Naproxen] (PMID 16815961)
- the compound analog binds to and results in decreased activity of CYP2C9 protein (PMID 18255300)
- CYP2C9 protein results in increased metabolism of the compound (PMID 21449597)

Effects on cell and tissue processes:
- the compound results in increased glomerular filtration, in Kidney Glomerulus (PMID 6890841)

Compound: Benzbromarone (MeSH D001553)
